Nek9: innate immunity interactions
Curated in InnateDB. Organism: Mus musculus.

- Eed interacts with Nek9 (physical association). coimmunoprecipitation, stem cell, embryo, PMID 24457600; affinity chromatography technology, PMID 24457600